# Glc operon transcriptional activator (glcC, b2980, UniProt P0ACL5)

Organism: Escherichia coli K-12 MG1655
General function: transcription, DNA-templated
Specific function: Activator for the glycolate oxidation locus.

## Gene Ontology
Function: DNA binding; regulation of transcription, DNA-templated; sequence-specific DNA binding transcription factor activity; transcription, DNA-templated